OptFlux repository model GSMN-TB: Reactions with no subsystem (part 2 of 4)
Organism: Mycobacterium tuberculosis H37Rv
723 reactions and 707 genes.

- MBT + 9 ACCOA + 18 NADPH → MBTWALL + 9 COA + 18 NADP in the cytosol. R494, encoded by unknown gene.
- CHOR → HBA + PYR in the cytosol. R650, encoded by Rv2949c.
- HBA + 8 MALCOA + 16 NADPH + ATP → PHPAA-COA + 7 COA + 9 CO2 + AMP + PPi in the cytosol. R655, encoded by pks15 [Rv2947c] and pks1 [Rv2946c].
- PHPAA-COA + 3 MALCOA + 2 SMMALONYLCOA → PHENOLPHTHIODIOLONE-A + 5 CO2 + 5 COA in the cytosol. R656, encoded by ppsA [Rv2931] and ppsB [Rv2932] and ppsC [Rv2933] and ppsD [Rv2934] and ppsE [Rv2935] and fadD26 [Rv2930] and fadD28 [Rv2941] and pks7 [Rv1661].
- PHENOLPHTHIODIOLONE-A + NADPH → PPTT + NADP in the cytosol. R657, encoded by Rv2951c.
- PPTT + SAM → PPTC + SAH in the cytosol. R658, encoded by Rv2952.
- PPTC + 2 MYCOCEROSOYL-MAS → PHDIM-CYTO + 2 MAS in the cytosol. R659, encoded by papA5 [Rv2939].
- 0.25 EICOSANOYL-ACP + 0.25 DOCOSANOYL-ACP + 0.25 TETRACOSANOYL-ACP + 0.25 OCTACOSANOYL-ACP + MAS → ACYL-MAS + ACP in the cytosol. R644, encoded by fadD28 [Rv2941].
- MALCOA + ACP → MALACP + COA in the cytosol. R618, encoded by (fabD [Rv2243] or fabD2 [Rv0649]) and acpM [Rv2244].
- 4 MALACP + 8 NADPH + ACACP → 8 NADP + OCTANOYL-ACP + 4 ACP + 4 CO2 in the cytosol. R497b, encoded by fas [Rv2524c].
- SMMALONYLCOA + ACP → RMMALONYLACP + COA in the cytosol. R619, encoded by (fabD [Rv2243] or fabD2 [Rv0649]) and acpM [Rv2244].
- OCTADECANOYL-COA + 3 RMMALONYLACP + 6 NADPH → MYCOLIPANOIC-ACP + 3 CO2 + 6 NADP + COA + 2 ACP in the cytosol. R672, encoded by pks3 [Rv1180] and pks4 [Rv1181].
- OCTADECANOYL-COA + 3 RMMALONYLACP + 5 NADPH → MYCOLIPENOYL-ACP + 3 CO2 + 5 NADP + COA + 2 ACP in the cytosol. R673, encoded by pks3 [Rv1180] and papA3 [Rv1182].
- 1.38 MYCOLIPENOYL-ACP + 0.69 TRE6P → DIACYLTREHALOSE + 1.38 ACP in the cytosol. DAT, encoded by unknown gene.
- OCTADECANOYL-COA + 3 RMMALONYLACP + 4 NADPH → MYCOLIPDIENOYL-ACP + 3 CO2 + 4 NADP + COA + 2 ACP in the cytosol. R674, encoded by pks3 [Rv1180] and mmpL10 [Rv1183].
- OCTANOYL-ACP → APO-LIPO + ACP in the cytosol. R427b, encoded by lipB [Rv2217].
- APO-LIPO + 2 SAM + 2 H2S → LIPO + 2 DA + 2 MET in the cytosol. R427c, encoded by lipA [Rv2218].
- 6 MALACP + 12 NADPH + ACACP → 12 NADP + TETRADECANOYL-ACP + 6 ACP + 6 CO2 in the cytosol. R498, encoded by fas [Rv2524c].
- 7 MALACP + 14 NADPH + ACACP → HEXADECANOYL-ACP + 14 NADP + 7 ACP + 7 CO2 in the cytosol. R499, encoded by fas [Rv2524c].
- HEXADECANOYL-ACP + GL3P → ACP + A160GL3P in the cytosol. R594, encoded by plsB2 [Rv2482c].
- A160GL3P + TUBERCULOSTEROYL-ACP → PA-TBA + ACP in the cytosol. R595, encoded by plsC [Rv2483c] or Rv2182c.
- CTP + PA-TBA → PPi + CDPDAG-TBA in the cytosol. R596, encoded by cdsA [Rv2881c].
- MI + CDPDAG-TBA → CMP + PI-TBA in the cytosol. R597, encoded by pgsA1 [Rv2612c].
- GDPMAN + PI-TBA → GDP + AC1PIM1 in the cytosol. R598, encoded by pimA [Rv2610c].
- GDPMAN + AC1PIM1 → GDP + AC1PIM2 in the cytosol. R602, encoded by mgtA [Rv0557].
- GDPMAN + AC1PIM2 → GDP + AC1PIM3 in the cytosol. R606, encoded by unknown gene.
- SMMALONYLCOA + HEXADECANOYL-ACP + 2 NADPH → 2 NADP + COA + CO2 + TUBERCULOSTEROYL-ACP in the cytosol. R649, encoded by mas [Rv2940c].
- 7 MALACP + 13 NADPH + ACACP → 9-HEXADECENOYL-ACP + 13 NADP + 7 ACP + 7 CO2 in the cytosol. R500, encoded by fas [Rv2524c].
- 8 MALACP + 16 NADPH + ACACP → OCTADECANOYL-ACP + 16 NADP + 8 ACP + 8 CO2 in the cytosol. R501, encoded by fas [Rv2524c].
- 8 MALACP + 15 NADPH + ACACP → 9-OCTADECENOYL-ACP + 15 NADP + 8 ACP + 8 CO2 in the cytosol. R502, encoded by fas [Rv2524c].
- ACACP + 9 MALACP + 18 NADPH → EICOSANOYL-ACP + 18 NADP + 9 ACP + 9 CO2 in the cytosol. R503, encoded by fas [Rv2524c].
- ACACP + 10 MALACP + 20 NADPH → DOCOSANOYL-ACP + 20 NADP + 10 ACP + 10 CO2 in the cytosol. R504, encoded by fas [Rv2524c].
- ACACP + 11 MALACP + 22 NADPH → TETRACOSANOYL-ACP + 22 NADP + 11 ACP + 11 CO2 in the cytosol. R505, encoded by fas [Rv2524c].
- ACACP + 12 MALACP + 24 NADPH → HEXACOSANOYL-ACP + 24 NADP + 12 ACP + 12 CO2 in the cytosol. R506, encoded by fas [Rv2524c].
- ACACP + 13 MALACP + 26 NADPH → OCTACOSANOYL-ACP + 26 NADP + 13 ACP + 13 CO2 in the cytosol. R507, encoded by fas [Rv2524c].
- MALACP + 2 NADPH + PENTADECANOYL-ACP → 2 NADP + ACP + HEPTADECANOYL-ACP + CO2 in the cytosol. R535, encoded by fas [Rv2524c].
- MALACP + 2 NADPH + HEPTADECANOYL-ACP → 2 NADP + ACP + NONADECANOYL-ACP + CO2 in the cytosol. R536, encoded by fas [Rv2524c].
- EICOSANOYL-COA + MALACP → BETA-KETO-C22-ACYL-ACP + CO2 + COA in the cytosol. R620, encoded by fabH [Rv0533c].
- BETA-KETO-C22-ACYL-ACP + NADPH → D-3-HYDROXY-C22-ACYL-ACP + NADP in the cytosol. R621, encoded by fabG1 [Rv1483] or fabG2 [Rv1350] or fabG3 [Rv2002] or fabG4 [Rv0242c] or Rv2766c.
- D-3-HYDROXY-C22-ACYL-ACP → TRANS-DELTA-2-ENOYL-C22-ACYL-ACP in the cytosol. R622, encoded by fcoT [Rv0098] or htdZ [Rv0130].
- TRANS-DELTA-2-ENOYL-C22-ACYL-ACP → CIS-DELTA-3-ENOYL-C22-ACYL-ACP in the cytosol. R623, encoded by Rv1142 or echA11 [Rv1141c].
- CIS-DELTA-3-ENOYL-C22-ACYL-ACP + 5 MALACP + 10 NADPH → CIS-DELTA-13-ENOYL-C32-ACYL-ACP + 5 CO2 + 10 NADP + 5 ACP in the cytosol. R624, encoded by (kasA [Rv2245] or kasB [Rv2246]) and (fabG1 [Rv1483] or fabG2 [Rv1350] or fabG3 [Rv2002] or fabG4 [Rv0242c] or Rv2766c) and (fcoT [Rv0098] or htdZ [Rv0130]) and inhA [Rv1484].
- CIS-DELTA-13-ENOYL-C32-ACYL-ACP + MALACP + NADPH → CIS-DELTA-2-3,15-ENOYL-C34-ACYL-ACP + NADP + CO2 + ACP in the cytosol. R625, encoded by (kasA [Rv2245] or kasB [Rv2246]) and (fabG1 [Rv1483] or fabG2 [Rv1350] or fabG3 [Rv2002] or fabG4 [Rv0242c] or Rv2766c) and (fcoT [Rv0098] or htdZ [Rv0130]) and (echA10 [Rv1142c] or echA11 [Rv1141c]).
- CIS-DELTA-2-3,15-ENOYL-C34-ACYL-ACP + 8 MALACP + 16 NADPH → CIS-DELTA-2-19,31-ENOYL-C50-ACYL-ACP + 8 CO2 + 16 NADP + 8 ACP in the cytosol. R626, encoded by (kasA [Rv2245] or kasB [Rv2246]) and (fabG1 [Rv1483] or fabG2 [Rv1350] or fabG3 [Rv2002] or fabG4 [Rv0242c] or Rv2766c) and (fcoT [Rv0098] or htdZ [Rv0130]) and inhA [Rv1484].
- CIS-DELTA-2-19,31-ENOYL-C50-ACYL-ACP + 2 SAM + 2 NADP → CYCLOPROPYL-MEROACYL-ACP + 2 SAH + 2 NADPH in the cytosol. R627, encoded by mmaA3 [Rv0643c] and cmaA2 [Rv0503c].
- 0.8 CYCLOPROPYL-MEROACYL-ACP + 0.05 CIS-METHOXY-MEROACYL-ACP + 0.05 TRANS-METHOXY-MEROACYL-ACP + 0.05 CIS-KETO-MEROACYL-ACP + 0.05 TRANS-KETO-MEROACYL-ACP + ATP → MEROACYL-AMP + ACP + PI in the cytosol. R637, encoded by fadD32 [Rv3801c].
- MEROACYL-AMP + HEXACOSANOYL-COA-CO2 → C78-3-OXY-MYCOLATE-ENZ + CO2 + AMP + COA in the cytosol. R638, encoded by pks13 [Rv3800c].
- C78-3-OXY-MYCOLATE-ENZ + NADPH → C78MYCOLATE-ENZ in the cytosol. R639, encoded by unknown gene.
- C78MYCOLATE-ENZ + PPM → C78MYCOLATE-PP in the cytosol. R640, encoded by Rv3802c.
- C78MYCOLATE-PP + TRE6P → TREHALOSEMONOMYCOLATE-P + PPM in the cytosol. R641, encoded by Rv1288 or Rv0519c or Rv0774c.
- 3.6 PPM + 0.2 AC3PIM2 → 3.6 DPP + LM in the cytosol. LM, encoded by unknown gene.
- 0.064 LM + 4.5 ARAFDPP → 4.5 DPP + LAM in the cytosol. LAM, encoded by embC [Rv3793].
- TREHALOSEMONOMYCOLATE-P → TREHALOSEMONOMYCOLATE(CY) + PI in the cytosol. R642, encoded by Rv3400 or otsB1 [Rv2006].
- 0.522 TREHALOSEMONOMYCOLATE(CY) → TREHALOSEDIMYCOLATE + 0.522 TRE in the cytosol. TDM, encoded by fbpA [Rv3804c] and fbpB [Rv1886c] and fbpC [Rv0129c].
- 0.48 TREHALOSEMONOMYCOLATE(CY) + 0.48 ATP → TREHALOSEMONOMYCOLATE + 0.48 ADP + 0.48 PI in the cytosol. TMM, encoded by (Rv1273c and Rv1272c) or (irtA [Rv1348] and irtB [Rv1349]) or Rv0194 or bacA [Rv1819c] or Rv1747 or (Rv1687c and Rv1686c).
- CIS-DELTA-3-ENOYL-C22-ACYL-ACP + 8 MALACP + 16 NADPH → CIS-DELTA-19-ENOYL-C38-ACYL-ACP + 8 CO2 + 16 NADP + 8 ACP in the cytosol. R628, encoded by (kasA [Rv2245] or kasB [Rv2246]) and (fabG1 [Rv1483] or fabG2 [Rv1350] or fabG3 [Rv2002] or fabG4 [Rv0242c] or Rv2766c) and (fcoT [Rv0098] or htdZ [Rv0130]) and inhA [Rv1484].
- CIS-DELTA-19-ENOYL-C38-ACYL-ACP + MALACP + NADPH → CIS-DELTA-2-3,21-ENOYL-C40-ACYL-ACP + CO2 + NADP + ACP in the cytosol. R629, encoded by (kasA [Rv2245] or kasB [Rv2246]) and (fabG1 [Rv1483] or fabG2 [Rv1350] or fabG3 [Rv2002] or fabG4 [Rv0242c] or Rv2766c) and (fcoT [Rv0098] or htdZ [Rv0130]) and (echA10 [Rv1142c] or echA11 [Rv1141c]).
- CIS-DELTA-2-3,21-ENOYL-C40-ACYL-ACP + 8 MALACP + 16 NADPH → CIS-DELTA-2-19,37-ENOYL-C56-ACYL-ACP + 8 CO2 + 16 NADP + 8 ACP in the cytosol. R630, encoded by (kasA [Rv2245] or kasB [Rv2246]) and (fabG1 [Rv1483] or fabG2 [Rv1350] or fabG3 [Rv2002] or fabG4 [Rv0242c] or Rv2766c) and (fcoT [Rv0098] or htdZ [Rv0130]) and inhA [Rv1484].
- CIS-DELTA-2-19,37-ENOYL-C56-ACYL-ACP + SAM → CIS-DELTA-37-ENOYL-METHY-HYDROXY-C56-ACYL-ACP + SAH in the cytosol. R631, encoded by mmaA4 [Rv0642c].
- CIS-DELTA-37-ENOYL-METHY-HYDROXY-C56-ACYL-ACP + 2 SAM + 2 NADP → CIS-METHOXY-MEROACYL-ACP + 2 SAH + 2 NADPH in the cytosol. R632, encoded by mmaA3 [Rv0643c] and mmaA2 [Rv0644c].
- CIS-DELTA-37-ENOYL-METHY-HYDROXY-C56-ACYL-ACP + SAM + 2 NADP → CIS-KETO-MEROACYL-ACP + SAH + 2 NADPH in the cytosol. R633, encoded by mmaA2 [Rv0644c].
- CIS-DELTA-37-ENOYL-METHY-HYDROXY-C56-ACYL-ACP + SAM + NADP → CIS-DELTA-37-ENOYL-DIMETHY-HYDROXY-C56-ACYL-ACP + SAH + NADPH in the cytosol. R634, encoded by mmaA1 [Rv0645c].
- CIS-DELTA-37-ENOYL-DIMETHY-HYDROXY-C56-ACYL-ACP + 2 SAM + 2 NADP → TRANS-METHOXY-MEROACYL-ACP + 2 SAH + 2 NADPH in the cytosol. R635, encoded by mmaA3 [Rv0643c] and cmaA2 [Rv0503c].
- CIS-DELTA-37-ENOYL-DIMETHY-HYDROXY-C56-ACYL-ACP + SAM + 2 NADP → TRANS-KETO-MEROACYL-ACP + SAH + 2 NADPH in the cytosol. R636, encoded by cmaA2 [Rv0503c].
- ACYL-MAS + 4 SMMALONYLCOA + 8 NADPH → MYCOCEROSOYL-MAS + 8 NADP + 4 CO2 + 4 COA in the cytosol. R645, encoded by mas [Rv2940c].
- PTC + 2 MYCOCEROSOYL-MAS → DIM-CYTO + 2 MAS in the cytosol. R654, encoded by papA5 [Rv2939].
- 0.436 DIM-CYTO → DIM in the cytosol. DIM, encoded by mmpL7 [Rv2942] and drrA [Rv2936] and drrB [Rv2937] and drrC [Rv2938].
- HEXADECANOYL-COA + MAS → HEXADECANOYL-MAS + COA in the cytosol. R646, encoded by mas [Rv2940c].
- HEXADECANOYL-MAS + 6 SMMALONYLCOA + 12 NADPH → PTHIOCERANOYL-COA + 12 NADP + 6 CO2 + 5 COA + MAS in the cytosol. R647, encoded by pks2 [Rv3825c].
- HEXADECANOYL-MAS + 8 SMMALONYLCOA + 15 NADPH → HYDROXYPHTHIOCERANOYL-COA + 15 NADP + 8 CO2 + 7 COA + MAS in the cytosol. R648, encoded by pks2 [Rv3825c].
- PHDIM-CYTO → PHDIM in the cytosol. R660, encoded by mmpL7 [Rv2942] and drrA [Rv2936] and drrB [Rv2937] and drrC [Rv2938].
- OROA + PRPP → OMP + PPi in the cytosol. R291, encoded by pyrE [Rv0382c].
- OMP → UMP + CO2 in the cytosol. R292, encoded by pyrF [Rv1385].
- URA + PRPP → UMP + PPi in the cytosol. R312, encoded by upp [Rv3309c].
- GLN + PRPP → GLU + PRAM + PPi in the cytosol. R313, encoded by purF [Rv0808].
- ATP + GLY + PRAM → GAR + ADP + PI in the cytosol. R314, encoded by purD [Rv0772].
- GN + PRPP → GMP + PPi in the cytosol. R334, encoded by hpt [Rv3624c].
- XAN + PRPP → XMP + PPi in the cytosol. R336, encoded by unknown gene.
- NAC + PRPP → NACN + PPi in the cytosol. R367, encoded by pncB2 [Rv0573c].
- PENTADECANOYL-COA + FAD + NAD + COA → TRIDECANOYL-COA + FADH2 + NADH + ACCOA in the cytosol. R577, encoded by (fadE1 [Rv0131c] or fadE2 [Rv0154c] or Rv0215c or fadE4 [Rv0231] or fadE5 [Rv0244c] or fadE6 [Rv0271c] or fadE7 [Rv0400c] or fadE9 [Rv0752c] or fadE10 [Rv0873] or fadE12 [Rv0972c] or fadE13 [Rv0975c] or mbtN [Rv1346] or fadE15 [Rv1467c] or fadE16 [Rv1679] or fadE18 [Rv1933c] or fadE17 [Rv1934c] or fadE20 [Rv2724c] or fadE21 [Rv2789c] or fadE22 [Rv3061c] or fadE24 [Rv3139] or fadE23 [Rv3140] or fadE25 [Rv3274c] or fadE26 [Rv3504] or fadE27 [Rv3505] or fadE29 [Rv3543c] or fadE28 [Rv3544c] or fadE30 [Rv3560c] or fadE31 [Rv3562] or fadE32 [Rv3563] or fadE33 [Rv3564] or fadE34 [Rv3573c] or fadE36 [Rv3761c] or fadE35 [Rv3797] or fadE8 [Rv0672] or fadE19 [Rv2500c]) and (echA1 [Rv0222] or echA2 [Rv0456c] or echA3 [Rv0632c] or echA4 [Rv0673] or echA5 [Rv0675] or echA7 [Rv0971c] or echA8 [Rv1070c] or echA9 [Rv1071c] or echA11 [Rv1141c] or echA10 [Rv1142c] or echA12 [Rv1472] or echA13 [Rv1935c] or echA14 [Rv2486] or echA15 [Rv2679] or echA16 [Rv2831] or echA17 [Rv3039c] or echA19 [Rv3516] or echA20 [Rv3550] or echA21 [Rv3774] or echA6 [Rv0905] or Rv3374 or echA18 [Rv3373]) and (fadB2 [Rv0468] or fadB3 [Rv1715] or fadB5 [Rv1912c] or fadB4 [Rv3141]) and (fadA2 [Rv0243] or fadA3 [Rv1074c] or fadA5 [Rv3546] or fadA6 [Rv3556c] or fadA4 [Rv1323] or Rv0859).
- 4 ACCOA → PIMELOYL-COA + 3 COA in the cytosol. R419, encoded by unknown gene.
- CYS-NG-INS + ACCOA → MYCOTHIOL + COA in the cytosol. R483, encoded by mshD [Rv0819].
- MYCOTHIOL + ELECTROPHILE-X → MYCOTHIOL-S-CONJUGATE + H2X in the cytosol. R484, encoded by unknown gene.
- MYCOTHIOL-S-CONJUGATE → N-ACETYL-S-CONJUGATE + 0.999 NG-INS in the cytosol. R484b, encoded by mca [Rv1082].
- NG-INS + CYS + ATP → CYS-NG-INS + AMP + PPi in the cytosol. R482, encoded by Rv2130.
- ACCOA + BIOTIN-CO2 → MALCOA + 0.999 BIOT in the cytosol. R495, encoded by accD3 [Rv0904c] or accD1 [Rv2502c] or accD2 [Rv0974c] or accD3 [Rv0904c] or accD4 [Rv3799c] or accD5 [Rv3280] or accD6 [Rv2247].
- Hexanoyl-CoA + 5 MALCOA + 5 SMMALONYLCOA + 20 NADPH → PENTA-METHYL-TRICONTANOYL + 10 CO2 + 20 NADP + 11 COA in the cytosol. R615, encoded by pks12 [Rv2048c].
- PENTA-METHYL-TRICONTANOYL + COA → PENTA-METHYL-TRICONTANOYL-COA in the cytosol. R616, encoded by pks12 [Rv2048c].
- PENTA-METHYL-TRICONTANOYL-COA + ATP → PHOSPHO-PENTA-METHYL-TRICONTANOYL-COA + ADP in the cytosol. R617, encoded by unknown gene.
- 1.01 PHOSPHO-PENTA-METHYL-TRICONTANOYL-COA + 1.01 GDPMAN → MPD + 1.01 GDP + 1.01 COA in the cytosol. MPD, encoded by unknown gene.
- DOCOSANOYL-COA + ATP + 3 MALCOA + 2 SMMALONYLCOA + 5 NADPH → PHTHIODIOLONE-A + 5 CO2 + 5 NADP + AMP + PPi in the cytosol. R651, encoded by ppsA [Rv2931] and ppsB [Rv2932] and ppsC [Rv2933] and ppsD [Rv2934] and ppsE [Rv2935].
- PHTHIODIOLONE-A + NADPH → PTT + NADP in the cytosol. R652, encoded by Rv2951c.
- PTT + SAM → PTC + SAH in the cytosol. R653, encoded by Rv2952.
- ACCOA + GA1P ⇌ COA + NAGA1P in the cytosol. R716, encoded by unknown gene.
- NAGA1P + UTP → UDPNAG + PPi in the cytosol. R717, encoded by glmU [Rv1018c].
- UDPNAG + IP → NAG-INS + UDP + PI in the cytosol. R480, encoded by mshA [Rv0486].
- NAG-INS → NG-INS + AC in the cytosol. R481, encoded by mshB [Rv1170].
- UDPNAG + PEP ⇌ UDPNAGPEE in the cytosol. R718, encoded by murA [Rv1315].
- UDPNAGPEE + NADPH → UDPNAM + NADP in the cytosol. R719, encoded by murB [Rv0482].
- UDPNAM + NADPH → UDPNGM + NADP in the cytosol. R722, encoded by Rv3818.
- TRIDECANOYL-COA + FAD + NAD + COA → UNDECANOYL-COA + FADH2 + NADH + ACCOA in the cytosol. R578, encoded by (fadE1 [Rv0131c] or fadE2 [Rv0154c] or Rv0215c or fadE4 [Rv0231] or fadE5 [Rv0244c] or fadE6 [Rv0271c] or fadE7 [Rv0400c] or fadE9 [Rv0752c] or fadE10 [Rv0873] or fadE12 [Rv0972c] or fadE13 [Rv0975c] or mbtN [Rv1346] or fadE15 [Rv1467c] or fadE16 [Rv1679] or fadE18 [Rv1933c] or fadE17 [Rv1934c] or fadE20 [Rv2724c] or fadE21 [Rv2789c] or fadE22 [Rv3061c] or fadE24 [Rv3139] or fadE23 [Rv3140] or fadE25 [Rv3274c] or fadE26 [Rv3504] or fadE27 [Rv3505] or fadE29 [Rv3543c] or fadE28 [Rv3544c] or fadE30 [Rv3560c] or fadE31 [Rv3562] or fadE32 [Rv3563] or fadE33 [Rv3564] or fadE34 [Rv3573c] or fadE36 [Rv3761c] or fadE35 [Rv3797] or fadE8 [Rv0672] or fadE19 [Rv2500c]) and (echA1 [Rv0222] or echA2 [Rv0456c] or echA3 [Rv0632c] or echA4 [Rv0673] or echA5 [Rv0675] or echA7 [Rv0971c] or echA8 [Rv1070c] or echA9 [Rv1071c] or echA11 [Rv1141c] or echA10 [Rv1142c] or echA12 [Rv1472] or echA13 [Rv1935c] or echA14 [Rv2486] or echA15 [Rv2679] or echA16 [Rv2831] or echA17 [Rv3039c] or echA19 [Rv3516] or echA20 [Rv3550] or echA21 [Rv3774] or echA6 [Rv0905] or Rv3374 or echA18 [Rv3373]) and (fadB2 [Rv0468] or fadB3 [Rv1715] or fadB5 [Rv1912c] or fadB4 [Rv3141]) and (fadA2 [Rv0243] or fadA3 [Rv1074c] or fadA5 [Rv3546] or fadA6 [Rv3556c] or fadA4 [Rv1323] or Rv0859).
- UNDECANOYL-COA + FAD + NAD + COA → NONANOYL-COA + FADH2 + NADH + ACCOA in the cytosol. R579, encoded by (fadE1 [Rv0131c] or fadE2 [Rv0154c] or Rv0215c or fadE4 [Rv0231] or fadE5 [Rv0244c] or fadE6 [Rv0271c] or fadE7 [Rv0400c] or fadE9 [Rv0752c] or fadE10 [Rv0873] or fadE12 [Rv0972c] or fadE13 [Rv0975c] or mbtN [Rv1346] or fadE15 [Rv1467c] or fadE16 [Rv1679] or fadE18 [Rv1933c] or fadE17 [Rv1934c] or fadE20 [Rv2724c] or fadE21 [Rv2789c] or fadE22 [Rv3061c] or fadE24 [Rv3139] or fadE23 [Rv3140] or fadE25 [Rv3274c] or fadE26 [Rv3504] or fadE27 [Rv3505] or fadE29 [Rv3543c] or fadE28 [Rv3544c] or fadE30 [Rv3560c] or fadE31 [Rv3562] or fadE32 [Rv3563] or fadE33 [Rv3564] or fadE34 [Rv3573c] or fadE36 [Rv3761c] or fadE35 [Rv3797] or fadE8 [Rv0672] or fadE19 [Rv2500c]) and (echA1 [Rv0222] or echA2 [Rv0456c] or echA3 [Rv0632c] or echA4 [Rv0673] or echA5 [Rv0675] or echA7 [Rv0971c] or echA8 [Rv1070c] or echA9 [Rv1071c] or echA11 [Rv1141c] or echA10 [Rv1142c] or echA12 [Rv1472] or echA13 [Rv1935c] or echA14 [Rv2486] or echA15 [Rv2679] or echA16 [Rv2831] or echA17 [Rv3039c] or echA19 [Rv3516] or echA20 [Rv3550] or echA21 [Rv3774] or echA6 [Rv0905] or Rv3374 or echA18 [Rv3373]) and (fadB2 [Rv0468] or fadB3 [Rv1715] or fadB5 [Rv1912c] or fadB4 [Rv3141]) and (fadA2 [Rv0243] or fadA3 [Rv1074c] or fadA5 [Rv3546] or fadA6 [Rv3556c] or fadA4 [Rv1323] or Rv0859).
- NONANOYL-COA + FAD + NAD + COA → HEPTANOYL-COA + FADH2 + NADH + ACCOA in the cytosol. R580, encoded by (fadE1 [Rv0131c] or fadE2 [Rv0154c] or Rv0215c or fadE4 [Rv0231] or fadE5 [Rv0244c] or fadE6 [Rv0271c] or fadE7 [Rv0400c] or fadE9 [Rv0752c] or fadE10 [Rv0873] or fadE12 [Rv0972c] or fadE13 [Rv0975c] or mbtN [Rv1346] or fadE15 [Rv1467c] or fadE16 [Rv1679] or fadE18 [Rv1933c] or fadE17 [Rv1934c] or fadE20 [Rv2724c] or fadE21 [Rv2789c] or fadE22 [Rv3061c] or fadE24 [Rv3139] or fadE23 [Rv3140] or fadE25 [Rv3274c] or fadE26 [Rv3504] or fadE27 [Rv3505] or fadE29 [Rv3543c] or fadE28 [Rv3544c] or fadE30 [Rv3560c] or fadE31 [Rv3562] or fadE32 [Rv3563] or fadE33 [Rv3564] or fadE34 [Rv3573c] or fadE36 [Rv3761c] or fadE35 [Rv3797] or fadE8 [Rv0672] or fadE19 [Rv2500c]) and (echA1 [Rv0222] or echA2 [Rv0456c] or echA3 [Rv0632c] or echA4 [Rv0673] or echA5 [Rv0675] or echA7 [Rv0971c] or echA8 [Rv1070c] or echA9 [Rv1071c] or echA11 [Rv1141c] or echA10 [Rv1142c] or echA12 [Rv1472] or echA13 [Rv1935c] or echA14 [Rv2486] or echA15 [Rv2679] or echA16 [Rv2831] or echA17 [Rv3039c] or echA19 [Rv3516] or echA20 [Rv3550] or echA21 [Rv3774] or echA6 [Rv0905] or Rv3374 or echA18 [Rv3373]) and (fadB2 [Rv0468] or fadB3 [Rv1715] or fadB5 [Rv1912c] or fadB4 [Rv3141]) and (fadA2 [Rv0243] or fadA3 [Rv1074c] or fadA5 [Rv3546] or fadA6 [Rv3556c] or fadA4 [Rv1323] or Rv0859).
- HEPTANOYL-COA + FAD + NAD + COA → PENTANOYL-COA + FADH2 + NADH + ACCOA in the cytosol. R581, encoded by (fadE1 [Rv0131c] or fadE2 [Rv0154c] or Rv0215c or fadE4 [Rv0231] or fadE5 [Rv0244c] or fadE6 [Rv0271c] or fadE7 [Rv0400c] or fadE9 [Rv0752c] or fadE10 [Rv0873] or fadE12 [Rv0972c] or fadE13 [Rv0975c] or mbtN [Rv1346] or fadE15 [Rv1467c] or fadE16 [Rv1679] or fadE18 [Rv1933c] or fadE17 [Rv1934c] or fadE20 [Rv2724c] or fadE21 [Rv2789c] or fadE22 [Rv3061c] or fadE24 [Rv3139] or fadE23 [Rv3140] or fadE25 [Rv3274c] or fadE26 [Rv3504] or fadE27 [Rv3505] or fadE29 [Rv3543c] or fadE28 [Rv3544c] or fadE30 [Rv3560c] or fadE31 [Rv3562] or fadE32 [Rv3563] or fadE33 [Rv3564] or fadE34 [Rv3573c] or fadE36 [Rv3761c] or fadE35 [Rv3797] or fadE8 [Rv0672] or fadE19 [Rv2500c]) and (echA1 [Rv0222] or echA2 [Rv0456c] or echA3 [Rv0632c] or echA4 [Rv0673] or echA5 [Rv0675] or echA7 [Rv0971c] or echA8 [Rv1070c] or echA9 [Rv1071c] or echA11 [Rv1141c] or echA10 [Rv1142c] or echA12 [Rv1472] or echA13 [Rv1935c] or echA14 [Rv2486] or echA15 [Rv2679] or echA16 [Rv2831] or echA17 [Rv3039c] or echA19 [Rv3516] or echA20 [Rv3550] or echA21 [Rv3774] or echA6 [Rv0905] or Rv3374 or echA18 [Rv3373]) and (fadB2 [Rv0468] or fadB3 [Rv1715] or fadB5 [Rv1912c] or fadB4 [Rv3141]) and (fadA2 [Rv0243] or fadA3 [Rv1074c] or fadA5 [Rv3546] or fadA6 [Rv3556c] or fadA4 [Rv1323] or Rv0859).
- PENTANOYL-COA + FAD + NAD + COA → PROPIONYLCOA + FADH2 + NADH + ACCOA in the cytosol. R582, encoded by (fadE1 [Rv0131c] or fadE2 [Rv0154c] or Rv0215c or fadE4 [Rv0231] or fadE5 [Rv0244c] or fadE6 [Rv0271c] or fadE7 [Rv0400c] or fadE9 [Rv0752c] or fadE10 [Rv0873] or fadE12 [Rv0972c] or fadE13 [Rv0975c] or mbtN [Rv1346] or fadE15 [Rv1467c] or fadE16 [Rv1679] or fadE18 [Rv1933c] or fadE17 [Rv1934c] or fadE20 [Rv2724c] or fadE21 [Rv2789c] or fadE22 [Rv3061c] or fadE24 [Rv3139] or fadE23 [Rv3140] or fadE25 [Rv3274c] or fadE26 [Rv3504] or fadE27 [Rv3505] or fadE29 [Rv3543c] or fadE28 [Rv3544c] or fadE30 [Rv3560c] or fadE31 [Rv3562] or fadE32 [Rv3563] or fadE33 [Rv3564] or fadE34 [Rv3573c] or fadE36 [Rv3761c] or fadE35 [Rv3797] or fadE8 [Rv0672] or fadE19 [Rv2500c]) and (echA1 [Rv0222] or echA2 [Rv0456c] or echA3 [Rv0632c] or echA4 [Rv0673] or echA5 [Rv0675] or echA7 [Rv0971c] or echA8 [Rv1070c] or echA9 [Rv1071c] or echA11 [Rv1141c] or echA10 [Rv1142c] or echA12 [Rv1472] or echA13 [Rv1935c] or echA14 [Rv2486] or echA15 [Rv2679] or echA16 [Rv2831] or echA17 [Rv3039c] or echA19 [Rv3516] or echA20 [Rv3550] or echA21 [Rv3774] or echA6 [Rv0905] or Rv3374 or echA18 [Rv3373]) and (fadB2 [Rv0468] or fadB3 [Rv1715] or fadB5 [Rv1912c] or fadB4 [Rv3141]) and (fadA2 [Rv0243] or fadA3 [Rv1074c] or fadA5 [Rv3546] or fadA6 [Rv3556c] or fadA4 [Rv1323] or Rv0859).
- HEPTADECANOYL-COA + FAD + NAD + COA → PENTADECANOYL-COA + FADH2 + NADH + ACCOA in the cytosol. R576, encoded by (fadE1 [Rv0131c] or fadE2 [Rv0154c] or Rv0215c or fadE4 [Rv0231] or fadE5 [Rv0244c] or fadE6 [Rv0271c] or fadE7 [Rv0400c] or fadE9 [Rv0752c] or fadE10 [Rv0873] or fadE12 [Rv0972c] or fadE13 [Rv0975c] or mbtN [Rv1346] or fadE15 [Rv1467c] or fadE16 [Rv1679] or fadE18 [Rv1933c] or fadE17 [Rv1934c] or fadE20 [Rv2724c] or fadE21 [Rv2789c] or fadE22 [Rv3061c] or fadE24 [Rv3139] or fadE23 [Rv3140] or fadE25 [Rv3274c] or fadE26 [Rv3504] or fadE27 [Rv3505] or fadE29 [Rv3543c] or fadE28 [Rv3544c] or fadE30 [Rv3560c] or fadE31 [Rv3562] or fadE32 [Rv3563] or fadE33 [Rv3564] or fadE34 [Rv3573c] or fadE36 [Rv3761c] or fadE35 [Rv3797] or fadE8 [Rv0672] or fadE19 [Rv2500c]) and (echA1 [Rv0222] or echA2 [Rv0456c] or echA3 [Rv0632c] or echA4 [Rv0673] or echA5 [Rv0675] or echA7 [Rv0971c] or echA8 [Rv1070c] or echA9 [Rv1071c] or echA11 [Rv1141c] or echA10 [Rv1142c] or echA12 [Rv1472] or echA13 [Rv1935c] or echA14 [Rv2486] or echA15 [Rv2679] or echA16 [Rv2831] or echA17 [Rv3039c] or echA19 [Rv3516] or echA20 [Rv3550] or echA21 [Rv3774] or echA6 [Rv0905] or Rv3374 or echA18 [Rv3373]) and (fadB2 [Rv0468] or fadB3 [Rv1715] or fadB5 [Rv1912c] or fadB4 [Rv3141]) and (fadA2 [Rv0243] or fadA3 [Rv1074c] or fadA5 [Rv3546] or fadA6 [Rv3556c] or fadA4 [Rv1323] or Rv0859).
- NONADECANOYL-COA + FAD + NAD + COA → HEPTADECANOYL-COA + FADH2 + NADH + ACCOA in the cytosol. R575, encoded by (fadE1 [Rv0131c] or fadE2 [Rv0154c] or Rv0215c or fadE4 [Rv0231] or fadE5 [Rv0244c] or fadE6 [Rv0271c] or fadE7 [Rv0400c] or fadE9 [Rv0752c] or fadE10 [Rv0873] or fadE12 [Rv0972c] or fadE13 [Rv0975c] or mbtN [Rv1346] or fadE15 [Rv1467c] or fadE16 [Rv1679] or fadE18 [Rv1933c] or fadE17 [Rv1934c] or fadE20 [Rv2724c] or fadE21 [Rv2789c] or fadE22 [Rv3061c] or fadE24 [Rv3139] or fadE23 [Rv3140] or fadE25 [Rv3274c] or fadE26 [Rv3504] or fadE27 [Rv3505] or fadE29 [Rv3543c] or fadE28 [Rv3544c] or fadE30 [Rv3560c] or fadE31 [Rv3562] or fadE32 [Rv3563] or fadE33 [Rv3564] or fadE34 [Rv3573c] or fadE36 [Rv3761c] or fadE35 [Rv3797] or fadE8 [Rv0672] or fadE19 [Rv2500c]) and (echA1 [Rv0222] or echA2 [Rv0456c] or echA3 [Rv0632c] or echA4 [Rv0673] or echA5 [Rv0675] or echA7 [Rv0971c] or echA8 [Rv1070c] or echA9 [Rv1071c] or echA11 [Rv1141c] or echA10 [Rv1142c] or echA12 [Rv1472] or echA13 [Rv1935c] or echA14 [Rv2486] or echA15 [Rv2679] or echA16 [Rv2831] or echA17 [Rv3039c] or echA19 [Rv3516] or echA20 [Rv3550] or echA21 [Rv3774] or echA6 [Rv0905] or Rv3374 or echA18 [Rv3373]) and (fadB2 [Rv0468] or fadB3 [Rv1715] or fadB5 [Rv1912c] or fadB4 [Rv3141]) and (fadA2 [Rv0243] or fadA3 [Rv1074c] or fadA5 [Rv3546] or fadA6 [Rv3556c] or fadA4 [Rv1323] or Rv0859).
- OCTACOSANOYL-COA + FAD + NAD + COA → HEXACOSANOYL-COA + FADH2 + NADH + ACCOA in the cytosol. R552, encoded by (fadE1 [Rv0131c] or fadE2 [Rv0154c] or Rv0215c or fadE4 [Rv0231] or fadE5 [Rv0244c] or fadE6 [Rv0271c] or fadE7 [Rv0400c] or fadE9 [Rv0752c] or fadE10 [Rv0873] or fadE12 [Rv0972c] or fadE13 [Rv0975c] or mbtN [Rv1346] or fadE15 [Rv1467c] or fadE16 [Rv1679] or fadE18 [Rv1933c] or fadE17 [Rv1934c] or fadE20 [Rv2724c] or fadE21 [Rv2789c] or fadE22 [Rv3061c] or fadE24 [Rv3139] or fadE23 [Rv3140] or fadE25 [Rv3274c] or fadE26 [Rv3504] or fadE27 [Rv3505] or fadE29 [Rv3543c] or fadE28 [Rv3544c] or fadE30 [Rv3560c] or fadE31 [Rv3562] or fadE32 [Rv3563] or fadE33 [Rv3564] or fadE34 [Rv3573c] or fadE36 [Rv3761c] or fadE35 [Rv3797] or fadE8 [Rv0672] or fadE19 [Rv2500c]) and (echA1 [Rv0222] or echA2 [Rv0456c] or echA3 [Rv0632c] or echA4 [Rv0673] or echA5 [Rv0675] or echA7 [Rv0971c] or echA8 [Rv1070c] or echA9 [Rv1071c] or echA11 [Rv1141c] or echA10 [Rv1142c] or echA12 [Rv1472] or echA13 [Rv1935c] or echA14 [Rv2486] or echA15 [Rv2679] or echA16 [Rv2831] or echA17 [Rv3039c] or echA19 [Rv3516] or echA20 [Rv3550] or echA21 [Rv3774] or echA6 [Rv0905] or Rv3374 or echA18 [Rv3373]) and (fadB2 [Rv0468] or fadB3 [Rv1715] or fadB5 [Rv1912c] or fadB4 [Rv3141]) and (fadA2 [Rv0243] or fadA3 [Rv1074c] or fadA5 [Rv3546] or fadA6 [Rv3556c] or fadA4 [Rv1323] or Rv0859).
- HEXACOSANOYL-COA + BIOTIN-CO2 → HEXACOSANOYL-COA-CO2 + BIOT in the cytosol. R508, encoded by accD5 [Rv3280] and accD4 [Rv3799c] and accA3 [Rv3285].
- HEXACOSANOYL-COA + FAD + NAD + COA → TETRACOSANOYL-COA + FADH2 + NADH + ACCOA in the cytosol. R553, encoded by (fadE1 [Rv0131c] or fadE2 [Rv0154c] or Rv0215c or fadE4 [Rv0231] or fadE5 [Rv0244c] or fadE6 [Rv0271c] or fadE7 [Rv0400c] or fadE9 [Rv0752c] or fadE10 [Rv0873] or fadE12 [Rv0972c] or fadE13 [Rv0975c] or mbtN [Rv1346] or fadE15 [Rv1467c] or fadE16 [Rv1679] or fadE18 [Rv1933c] or fadE17 [Rv1934c] or fadE20 [Rv2724c] or fadE21 [Rv2789c] or fadE22 [Rv3061c] or fadE24 [Rv3139] or fadE23 [Rv3140] or fadE25 [Rv3274c] or fadE26 [Rv3504] or fadE27 [Rv3505] or fadE29 [Rv3543c] or fadE28 [Rv3544c] or fadE30 [Rv3560c] or fadE31 [Rv3562] or fadE32 [Rv3563] or fadE33 [Rv3564] or fadE34 [Rv3573c] or fadE36 [Rv3761c] or fadE35 [Rv3797] or fadE8 [Rv0672] or fadE19 [Rv2500c]) and (echA1 [Rv0222] or echA2 [Rv0456c] or echA3 [Rv0632c] or echA4 [Rv0673] or echA5 [Rv0675] or echA7 [Rv0971c] or echA8 [Rv1070c] or echA9 [Rv1071c] or echA11 [Rv1141c] or echA10 [Rv1142c] or echA12 [Rv1472] or echA13 [Rv1935c] or echA14 [Rv2486] or echA15 [Rv2679] or echA16 [Rv2831] or echA17 [Rv3039c] or echA19 [Rv3516] or echA20 [Rv3550] or echA21 [Rv3774] or echA6 [Rv0905] or Rv3374 or echA18 [Rv3373]) and (fadB2 [Rv0468] or fadB3 [Rv1715] or fadB5 [Rv1912c] or fadB4 [Rv3141]) and (fadA2 [Rv0243] or fadA3 [Rv1074c] or fadA5 [Rv3546] or fadA6 [Rv3556c] or fadA4 [Rv1323] or Rv0859).
- TETRACOSANOYL-COA + FAD + NAD + COA → DOCOSANOYL-COA + FADH2 + NADH + ACCOA in the cytosol. R554, encoded by (fadE1 [Rv0131c] or fadE2 [Rv0154c] or Rv0215c or fadE4 [Rv0231] or fadE5 [Rv0244c] or fadE6 [Rv0271c] or fadE7 [Rv0400c] or fadE9 [Rv0752c] or fadE10 [Rv0873] or fadE12 [Rv0972c] or fadE13 [Rv0975c] or mbtN [Rv1346] or fadE15 [Rv1467c] or fadE16 [Rv1679] or fadE18 [Rv1933c] or fadE17 [Rv1934c] or fadE20 [Rv2724c] or fadE21 [Rv2789c] or fadE22 [Rv3061c] or fadE24 [Rv3139] or fadE23 [Rv3140] or fadE25 [Rv3274c] or fadE26 [Rv3504] or fadE27 [Rv3505] or fadE29 [Rv3543c] or fadE28 [Rv3544c] or fadE30 [Rv3560c] or fadE31 [Rv3562] or fadE32 [Rv3563] or fadE33 [Rv3564] or fadE34 [Rv3573c] or fadE36 [Rv3761c] or fadE35 [Rv3797] or fadE8 [Rv0672] or fadE19 [Rv2500c]) and (echA1 [Rv0222] or echA2 [Rv0456c] or echA3 [Rv0632c] or echA4 [Rv0673] or echA5 [Rv0675] or echA7 [Rv0971c] or echA8 [Rv1070c] or echA9 [Rv1071c] or echA11 [Rv1141c] or echA10 [Rv1142c] or echA12 [Rv1472] or echA13 [Rv1935c] or echA14 [Rv2486] or echA15 [Rv2679] or echA16 [Rv2831] or echA17 [Rv3039c] or echA19 [Rv3516] or echA20 [Rv3550] or echA21 [Rv3774] or echA6 [Rv0905] or Rv3374 or echA18 [Rv3373]) and (fadB2 [Rv0468] or fadB3 [Rv1715] or fadB5 [Rv1912c] or fadB4 [Rv3141]) and (fadA2 [Rv0243] or fadA3 [Rv1074c] or fadA5 [Rv3546] or fadA6 [Rv3556c] or fadA4 [Rv1323] or Rv0859).
- DOCOSANOYL-COA + FAD + NAD + COA → EICOSANOYL-COA + FADH2 + NADH + ACCOA in the cytosol. R555, encoded by (fadE1 [Rv0131c] or fadE2 [Rv0154c] or Rv0215c or fadE4 [Rv0231] or fadE5 [Rv0244c] or fadE6 [Rv0271c] or fadE7 [Rv0400c] or fadE9 [Rv0752c] or fadE10 [Rv0873] or fadE12 [Rv0972c] or fadE13 [Rv0975c] or mbtN [Rv1346] or fadE15 [Rv1467c] or fadE16 [Rv1679] or fadE18 [Rv1933c] or fadE17 [Rv1934c] or fadE20 [Rv2724c] or fadE21 [Rv2789c] or fadE22 [Rv3061c] or fadE24 [Rv3139] or fadE23 [Rv3140] or fadE25 [Rv3274c] or fadE26 [Rv3504] or fadE27 [Rv3505] or fadE29 [Rv3543c] or fadE28 [Rv3544c] or fadE30 [Rv3560c] or fadE31 [Rv3562] or fadE32 [Rv3563] or fadE33 [Rv3564] or fadE34 [Rv3573c] or fadE36 [Rv3761c] or fadE35 [Rv3797] or fadE8 [Rv0672] or fadE19 [Rv2500c]) and (echA1 [Rv0222] or echA2 [Rv0456c] or echA3 [Rv0632c] or echA4 [Rv0673] or echA5 [Rv0675] or echA7 [Rv0971c] or echA8 [Rv1070c] or echA9 [Rv1071c] or echA11 [Rv1141c] or echA10 [Rv1142c] or echA12 [Rv1472] or echA13 [Rv1935c] or echA14 [Rv2486] or echA15 [Rv2679] or echA16 [Rv2831] or echA17 [Rv3039c] or echA19 [Rv3516] or echA20 [Rv3550] or echA21 [Rv3774] or echA6 [Rv0905] or Rv3374 or echA18 [Rv3373]) and (fadB2 [Rv0468] or fadB3 [Rv1715] or fadB5 [Rv1912c] or fadB4 [Rv3141]) and (fadA2 [Rv0243] or fadA3 [Rv1074c] or fadA5 [Rv3546] or fadA6 [Rv3556c] or fadA4 [Rv1323] or Rv0859).
- EICOSANOYL-COA + FAD + NAD + COA → OCTADECANOYL-COA + FADH2 + NADH + ACCOA in the cytosol. R556, encoded by (fadE1 [Rv0131c] or fadE2 [Rv0154c] or Rv0215c or fadE4 [Rv0231] or fadE5 [Rv0244c] or fadE6 [Rv0271c] or fadE7 [Rv0400c] or fadE9 [Rv0752c] or fadE10 [Rv0873] or fadE12 [Rv0972c] or fadE13 [Rv0975c] or mbtN [Rv1346] or fadE15 [Rv1467c] or fadE16 [Rv1679] or fadE18 [Rv1933c] or fadE17 [Rv1934c] or fadE20 [Rv2724c] or fadE21 [Rv2789c] or fadE22 [Rv3061c] or fadE24 [Rv3139] or fadE23 [Rv3140] or fadE25 [Rv3274c] or fadE26 [Rv3504] or fadE27 [Rv3505] or fadE29 [Rv3543c] or fadE28 [Rv3544c] or fadE30 [Rv3560c] or fadE31 [Rv3562] or fadE32 [Rv3563] or fadE33 [Rv3564] or fadE34 [Rv3573c] or fadE36 [Rv3761c] or fadE35 [Rv3797] or fadE8 [Rv0672] or fadE19 [Rv2500c]) and (echA1 [Rv0222] or echA2 [Rv0456c] or echA3 [Rv0632c] or echA4 [Rv0673] or echA5 [Rv0675] or echA7 [Rv0971c] or echA8 [Rv1070c] or echA9 [Rv1071c] or echA11 [Rv1141c] or echA10 [Rv1142c] or echA12 [Rv1472] or echA13 [Rv1935c] or echA14 [Rv2486] or echA15 [Rv2679] or echA16 [Rv2831] or echA17 [Rv3039c] or echA19 [Rv3516] or echA20 [Rv3550] or echA21 [Rv3774] or echA6 [Rv0905] or Rv3374 or echA18 [Rv3373]) and (fadB2 [Rv0468] or fadB3 [Rv1715] or fadB5 [Rv1912c] or fadB4 [Rv3141]) and (fadA2 [Rv0243] or fadA3 [Rv1074c] or fadA5 [Rv3546] or fadA6 [Rv3556c] or fadA4 [Rv1323] or Rv0859).
- OCTADECANOYL-COA + FAD + NAD + COA → HEXADECANOYL-COA + FADH2 + NADH + ACCOA in the cytosol. R557, encoded by (fadE1 [Rv0131c] or fadE2 [Rv0154c] or Rv0215c or fadE4 [Rv0231] or fadE5 [Rv0244c] or fadE6 [Rv0271c] or fadE7 [Rv0400c] or fadE9 [Rv0752c] or fadE10 [Rv0873] or fadE12 [Rv0972c] or fadE13 [Rv0975c] or mbtN [Rv1346] or fadE15 [Rv1467c] or fadE16 [Rv1679] or fadE18 [Rv1933c] or fadE17 [Rv1934c] or fadE20 [Rv2724c] or fadE21 [Rv2789c] or fadE22 [Rv3061c] or fadE24 [Rv3139] or fadE23 [Rv3140] or fadE25 [Rv3274c] or fadE26 [Rv3504] or fadE27 [Rv3505] or fadE29 [Rv3543c] or fadE28 [Rv3544c] or fadE30 [Rv3560c] or fadE31 [Rv3562] or fadE32 [Rv3563] or fadE33 [Rv3564] or fadE34 [Rv3573c] or fadE36 [Rv3761c] or fadE35 [Rv3797] or fadE8 [Rv0672] or fadE19 [Rv2500c]) and (echA1 [Rv0222] or echA2 [Rv0456c] or echA3 [Rv0632c] or echA4 [Rv0673] or echA5 [Rv0675] or echA7 [Rv0971c] or echA8 [Rv1070c] or echA9 [Rv1071c] or echA11 [Rv1141c] or echA10 [Rv1142c] or echA12 [Rv1472] or echA13 [Rv1935c] or echA14 [Rv2486] or echA15 [Rv2679] or echA16 [Rv2831] or echA17 [Rv3039c] or echA19 [Rv3516] or echA20 [Rv3550] or echA21 [Rv3774] or echA6 [Rv0905] or Rv3374 or echA18 [Rv3373]) and (fadB2 [Rv0468] or fadB3 [Rv1715] or fadB5 [Rv1912c] or fadB4 [Rv3141]) and (fadA2 [Rv0243] or fadA3 [Rv1074c] or fadA5 [Rv3546] or fadA6 [Rv3556c] or fadA4 [Rv1323] or Rv0859).
- HEXADECANOYL-COA + FAD + NAD + COA → Myristoyl-CoA + FADH2 + NADH + ACCOA in the cytosol. R558, encoded by (fadE1 [Rv0131c] or fadE2 [Rv0154c] or Rv0215c or fadE4 [Rv0231] or fadE5 [Rv0244c] or fadE6 [Rv0271c] or fadE7 [Rv0400c] or fadE9 [Rv0752c] or fadE10 [Rv0873] or fadE12 [Rv0972c] or fadE13 [Rv0975c] or mbtN [Rv1346] or fadE15 [Rv1467c] or fadE16 [Rv1679] or fadE18 [Rv1933c] or fadE17 [Rv1934c] or fadE20 [Rv2724c] or fadE21 [Rv2789c] or fadE22 [Rv3061c] or fadE24 [Rv3139] or fadE23 [Rv3140] or fadE25 [Rv3274c] or fadE26 [Rv3504] or fadE27 [Rv3505] or fadE29 [Rv3543c] or fadE28 [Rv3544c] or fadE30 [Rv3560c] or fadE31 [Rv3562] or fadE32 [Rv3563] or fadE33 [Rv3564] or fadE34 [Rv3573c] or fadE36 [Rv3761c] or fadE35 [Rv3797] or fadE8 [Rv0672] or fadE19 [Rv2500c]) and (echA1 [Rv0222] or echA2 [Rv0456c] or echA3 [Rv0632c] or echA4 [Rv0673] or echA5 [Rv0675] or echA7 [Rv0971c] or echA8 [Rv1070c] or echA9 [Rv1071c] or echA11 [Rv1141c] or echA10 [Rv1142c] or echA12 [Rv1472] or echA13 [Rv1935c] or echA14 [Rv2486] or echA15 [Rv2679] or echA16 [Rv2831] or echA17 [Rv3039c] or echA19 [Rv3516] or echA20 [Rv3550] or echA21 [Rv3774] or echA6 [Rv0905] or Rv3374 or echA18 [Rv3373]) and (fadB2 [Rv0468] or fadB3 [Rv1715] or fadB5 [Rv1912c] or fadB4 [Rv3141]) and (fadA2 [Rv0243] or fadA3 [Rv1074c] or fadA5 [Rv3546] or fadA6 [Rv3556c] or fadA4 [Rv1323] or Rv0859).
- Myristoyl-CoA + FAD + NAD + COA → DODECANOYL-COA + FADH2 + NADH + ACCOA in the cytosol. R559, encoded by (fadE1 [Rv0131c] or fadE2 [Rv0154c] or Rv0215c or fadE4 [Rv0231] or fadE5 [Rv0244c] or fadE6 [Rv0271c] or fadE7 [Rv0400c] or fadE9 [Rv0752c] or fadE10 [Rv0873] or fadE12 [Rv0972c] or fadE13 [Rv0975c] or mbtN [Rv1346] or fadE15 [Rv1467c] or fadE16 [Rv1679] or fadE18 [Rv1933c] or fadE17 [Rv1934c] or fadE20 [Rv2724c] or fadE21 [Rv2789c] or fadE22 [Rv3061c] or fadE24 [Rv3139] or fadE23 [Rv3140] or fadE25 [Rv3274c] or fadE26 [Rv3504] or fadE27 [Rv3505] or fadE29 [Rv3543c] or fadE28 [Rv3544c] or fadE30 [Rv3560c] or fadE31 [Rv3562] or fadE32 [Rv3563] or fadE33 [Rv3564] or fadE34 [Rv3573c] or fadE36 [Rv3761c] or fadE35 [Rv3797] or fadE8 [Rv0672] or fadE19 [Rv2500c]) and (echA1 [Rv0222] or echA2 [Rv0456c] or echA3 [Rv0632c] or echA4 [Rv0673] or echA5 [Rv0675] or echA7 [Rv0971c] or echA8 [Rv1070c] or echA9 [Rv1071c] or echA11 [Rv1141c] or echA10 [Rv1142c] or echA12 [Rv1472] or echA13 [Rv1935c] or echA14 [Rv2486] or echA15 [Rv2679] or echA16 [Rv2831] or echA17 [Rv3039c] or echA19 [Rv3516] or echA20 [Rv3550] or echA21 [Rv3774] or echA6 [Rv0905] or Rv3374 or echA18 [Rv3373]) and (fadB2 [Rv0468] or fadB3 [Rv1715] or fadB5 [Rv1912c] or fadB4 [Rv3141]) and (fadA2 [Rv0243] or fadA3 [Rv1074c] or fadA5 [Rv3546] or fadA6 [Rv3556c] or fadA4 [Rv1323] or Rv0859).
- DODECANOYL-COA + FAD + NAD + COA → DECANOYL-COA + FADH2 + NADH + ACCOA in the cytosol. R560, encoded by (fadE1 [Rv0131c] or fadE2 [Rv0154c] or Rv0215c or fadE4 [Rv0231] or fadE5 [Rv0244c] or fadE6 [Rv0271c] or fadE7 [Rv0400c] or fadE9 [Rv0752c] or fadE10 [Rv0873] or fadE12 [Rv0972c] or fadE13 [Rv0975c] or mbtN [Rv1346] or fadE15 [Rv1467c] or fadE16 [Rv1679] or fadE18 [Rv1933c] or fadE17 [Rv1934c] or fadE20 [Rv2724c] or fadE21 [Rv2789c] or fadE22 [Rv3061c] or fadE24 [Rv3139] or fadE23 [Rv3140] or fadE25 [Rv3274c] or fadE26 [Rv3504] or fadE27 [Rv3505] or fadE29 [Rv3543c] or fadE28 [Rv3544c] or fadE30 [Rv3560c] or fadE31 [Rv3562] or fadE32 [Rv3563] or fadE33 [Rv3564] or fadE34 [Rv3573c] or fadE36 [Rv3761c] or fadE35 [Rv3797] or fadE8 [Rv0672] or fadE19 [Rv2500c]) and (echA1 [Rv0222] or echA2 [Rv0456c] or echA3 [Rv0632c] or echA4 [Rv0673] or echA5 [Rv0675] or echA7 [Rv0971c] or echA8 [Rv1070c] or echA9 [Rv1071c] or echA11 [Rv1141c] or echA10 [Rv1142c] or echA12 [Rv1472] or echA13 [Rv1935c] or echA14 [Rv2486] or echA15 [Rv2679] or echA16 [Rv2831] or echA17 [Rv3039c] or echA19 [Rv3516] or echA20 [Rv3550] or echA21 [Rv3774] or echA6 [Rv0905] or Rv3374 or echA18 [Rv3373]) and (fadB2 [Rv0468] or fadB3 [Rv1715] or fadB5 [Rv1912c] or fadB4 [Rv3141]) and (fadA2 [Rv0243] or fadA3 [Rv1074c] or fadA5 [Rv3546] or fadA6 [Rv3556c] or fadA4 [Rv1323] or Rv0859).
- DECANOYL-COA + FAD + NAD + COA → OCTANOYL-COA + FADH2 + NADH + ACCOA in the cytosol. R561, encoded by (fadE1 [Rv0131c] or fadE2 [Rv0154c] or Rv0215c or fadE4 [Rv0231] or fadE5 [Rv0244c] or fadE6 [Rv0271c] or fadE7 [Rv0400c] or fadE9 [Rv0752c] or fadE10 [Rv0873] or fadE12 [Rv0972c] or fadE13 [Rv0975c] or mbtN [Rv1346] or fadE15 [Rv1467c] or fadE16 [Rv1679] or fadE18 [Rv1933c] or fadE17 [Rv1934c] or fadE20 [Rv2724c] or fadE21 [Rv2789c] or fadE22 [Rv3061c] or fadE24 [Rv3139] or fadE23 [Rv3140] or fadE25 [Rv3274c] or fadE26 [Rv3504] or fadE27 [Rv3505] or fadE29 [Rv3543c] or fadE28 [Rv3544c] or fadE30 [Rv3560c] or fadE31 [Rv3562] or fadE32 [Rv3563] or fadE33 [Rv3564] or fadE34 [Rv3573c] or fadE36 [Rv3761c] or fadE35 [Rv3797] or fadE8 [Rv0672] or fadE19 [Rv2500c]) and (echA1 [Rv0222] or echA2 [Rv0456c] or echA3 [Rv0632c] or echA4 [Rv0673] or echA5 [Rv0675] or echA7 [Rv0971c] or echA8 [Rv1070c] or echA9 [Rv1071c] or echA11 [Rv1141c] or echA10 [Rv1142c] or echA12 [Rv1472] or echA13 [Rv1935c] or echA14 [Rv2486] or echA15 [Rv2679] or echA16 [Rv2831] or echA17 [Rv3039c] or echA19 [Rv3516] or echA20 [Rv3550] or echA21 [Rv3774] or echA6 [Rv0905] or Rv3374 or echA18 [Rv3373]) and (fadB2 [Rv0468] or fadB3 [Rv1715] or fadB5 [Rv1912c] or fadB4 [Rv3141]) and (fadA2 [Rv0243] or fadA3 [Rv1074c] or fadA5 [Rv3546] or fadA6 [Rv3556c] or fadA4 [Rv1323] or Rv0859).